Signed pathway graph from Reactome. Organism: Homo sapiens.

EIF4E is released or formed from eIF4E:4E-BP
EIF4EBP1 is released or formed from eIF4E:4E-BP
eIF4A subunits complex is a complex of ATP, eIF4A subunits complex, EIF4H, UniProt:P23588 EIF4B subunit 2 118 2-118, eIF4F:mRNP
eIF4F is a complex of UniProt:Q04637 EIF4G1, eIF4A subunits complex, EIF4E
eIF4F:mRNP is a complex of mRNP, eIF4F
ADP is released or formed from ATP, eIF4A subunits complex, EIF4H, UniProt:P23588 EIF4B subunit 2 118 2-118, eIF4F:mRNP
mRNA:eIF4F:eIF4B:eIF4H is a complex of ATP, eIF4A subunits complex, EIF4H, UniProt:P23588 EIF4B subunit 2 118 2-118, eIF4F:mRNP
phosphate is released or formed from ATP, eIF4A subunits complex, EIF4H, UniProt:P23588 EIF4B subunit 2 118 2-118, eIF4F:mRNP

Genes (5): EIF4B, EIF4E, EIF4EBP1, EIF4G1, EIF4H

Pathway: Activation of the mRNA upon binding of the cap-binding complex and eIFs, and subsequent binding to 43S